pyruvate decarboxylation to acetyl CoA I

Source: MetaCyc pathway diagram

Identifier: PYRUVDEHYD-PWY

Processes:
1. a [pyruvate dehydrogenase E2 protein] N6-S-acetyldihydrolipoyl-L-lysine + coenzyme A <=> a [pyruvate dehydrogenase E2 protein] N6-dihydrolipoyl-L-lysine + acetyl-CoA
   catalysed by: PdhC; AceF; PDC-E2 [mitochondrion]; dihydrolipoyllysine-residue acetyltransferase
2. NAD+ + a [pyruvate dehydrogenase E2 protein] N6-dihydrolipoyl-L-lysine <=> a [pyruvate dehydrogenase E2 protein] N6-lipoyl-L-lysine + H+ + NADH
   catalysed by: Synpcc7942_1198; dihydrolipoyl dehydrogenase; PdhD; dihydrolipoyl dehydrogenase (needs or is activated by FAD) (inhibited by NADH); Lpd
3. H+ + pyruvate + a [pyruvate dehydrogenase E2 protein] N6-lipoyl-L-lysine <=> CO2 + a [pyruvate dehydrogenase E2 protein] N6-S-acetyldihydrolipoyl-L-lysine
   catalysed by: pyruvate dehydrogenase (pyruvate dehydrogenase β subunit, PDHA1); AceE; pyruvate dehydrogenase E1 component (somatic) (pyruvate dehydrogenase E1 component β subunit, pyruvate dehydrogenase E1 component α subunit (somatic)); pyruvate dehydrogenase complex E1 component (PdhB, PdhA); pyruvate dehydrogenase (PdhB, PdhA)
